# GJD2
Organism: Homo sapiens
Identifier: Q9UKL4
Protein name: Gap junction delta-2 protein

Regulation collected from pathway and interaction resources:
1. Signalling regulators without a cited paper, each inhibits GJD2: CDK1, MAPK1, MAPK3, MAPK7 [Wang]
2. REST (RE1-silencing transcription factor) represses transcription of GJD2 [ENCODE-proximal, ExTRI, GEREDB, NTNU.Curated, Pavlidis2021, TRRUST, DoRothEA confidence D; PMID 14565956, 16262660]

Intercellular roles and location: cell surface, extracellular, gap junction, intracellular, plasma membrane, receptor, transmembrane